Candidate Homo sapiens genes, from OCR of the figure and alias matching: LBP, CD14, TIRAP, MYD88, IRAK1, TRAF6, IL1B

Caption: The schematic diagram of the mechanism of soyasaponins’ regulation on TLR4 signaling pathway. The red dotted T-shapes indicate the possible targets by which soyasaponins regulate TLR4 signals
Paper: Soyasaponins reduce inflammation by downregulating MyD88 expression and suppressing the recruitments of TLR4 and MyD88 into lipid rafts. Junbin Chen, et al. BMC Complement Med Ther. 2020;20:167. PMC7268359, F6
Pathway figure: Schematic diagram of the mechanism of soyasaponins’ regulation on TLR4 signaling pathway
